Target: APC+AXIN2+GSK3B
Organism: Homo sapiens
Identifier: complex of P25054_P49841_Q9Y2T1

Regulation collected from pathway and interaction resources:
- Signalling regulators without a cited paper, each inhibits APC+AXIN2+GSK3B: DVL1+FRAT1, DVL1+FRAT2, DVL2+FRAT1, DVL2+FRAT2, DVL3+FRAT1, DVL3+FRAT2 [KEGG-MEDICUS]

Intercellular roles and location: intracellular